MNXR116543: reaction in the MetaNetX namespace

Reaction: hydrogen sulfide + bisorganyltrisulfane + Acceptor = 2 S-sulfanylglutathione + a reduced two electron carrier
Not balanced or not checked.
Compounds:
- hydrogen sulfide (MNXM1366460; chebi:29919), HS, charge -1, SMILES [H][S-]
- bisorganyltrisulfane (MNXM16369; metacycM:CPD-11763), C20H32N6O12S3, charge -2, SMILES [NH3+]C(CCC(=O)NC(CSSSCC(NC(=O)CCC([NH3+])C(=O)[O-])C(O)NCC(=O)[O-])C(=O)NCC(=O)[O-])C(=O)[O-]
- Acceptor (MNXM8975; keggC:C00028)
- S-sulfanylglutathione (MNXM2032; chebi:58905), C10H16N3O6S2, charge -1, SMILES [NH3+][C@@H](CCC(=O)N[C@@H](CSS)C(=O)NCC(=O)[O-])C(=O)[O-]
- a reduced two electron carrier (MNXM36; metacycM:Donor-H2), H4*, charge 0, SMILES [H][*]([H])([H])[H]

The same reaction in each source database:
- MetaCyc RXN-10851: 2 S-sulfanylglutathione + a reduced two electron carrier <=> bisorganyltrisulfane + hydrogen sulfide + an oxidized electron carrier
- ModelSEED rxn44438: 2 S-Sulfanylglutathione + Donor-H2 = H2S + Acceptor + GS3G
